EC 3.5.4.5, cytidine deaminase (SABIO-RK enzyme)
Other names: cytidine aminohydrolase; cytosine nucleoside deaminase
Class: Hydrolases > Acting on carbon-nitrogen bonds, other than peptide bonds > In cyclic amidines

Reactions measured:
- H2O + Cytidine <-> NH3 + Uridine
- H2O + 2'-Deoxycytidine <-> NH3 + 2'-Deoxyuridine
- H2O + Cytarabine <-> NH3 + Arabinofuranosyluracil